MNXR205131: reaction in the MetaNetX namespace

Reaction: Phosphatidate-Ld-Sm-Pool (MNXM1563666) + H2O (WATER) = 1,2-Diacylglycerol-Ld-Sm-Pool (MNXM1563671) + 2 H(+) (MNXM1) + phosphate (MNXM9)
Mass and charge balanced.
Compounds:
- Phosphatidate-Ld-Sm-Pool (MNXM1563666; vmhM:HC02054), C5H7O8P*2, charge 0, SMILES [*]C(=O)OCC(COP(=O)(O)O)OC([*])=O
- H2O (WATER; mnx:WATER), H2O, charge 0, SMILES [H]O[H]
- 1,2-Diacylglycerol-Ld-Sm-Pool (MNXM1563671; vmhM:HC02060), C5H6O5*2, charge 0, SMILES [*]C(=O)OC[C@H](CO)OC([*])=O
- H(+) (MNXM1; mnx:PROTON), H, charge 1, SMILES [H+]
- phosphate (MNXM9; chebi:43474), HO4P, charge -2, SMILES [H]OP(=O)([O-])[O-]

The same reaction in each source database:
- VMH HMR_0601: Water + Phosphatidate-Ld-Sm-Pool => hydrogenphosphate + 1,2-Diacylglycerol-Ld-Sm-Pool
